ATG4D (Homo sapiens): relations recorded in Comparative Toxicogenomics Database
Gene-to-gene relations here were derived automatically, often by joining two papers through a shared chemical. They need not mean that one gene acts on the other.

ATG4D has its expression controlled by SPI1 [PMID 29743969].
ATG4D is affected by (-)-epigallocatechin 3-gallate [PMID 22079256]; N(alpha)-methyl-L-tryptophan [PMID 31054353]; aflatoxin B1 [PMID 30157460]; all-trans-retinoic acid [PMID 29743969]; aristolochic acid A [PMID 33212167]; arsenite(3-) [PMID 34929507]; benzo[a]pyrene [PMID 30157460]; ethyl methanesulfonate [PMID 23649840]; methotrexate [PMID 21678067]; methyl methanesulfonate [PMID 23649840]; potassium chromate [PMID 22079256]; testosterone [PMID 33359661].